Epinephrine
KEGG drug group DG00013

Class
- Cardiovascular agent
- DG01703  Cardiotonic
- DG01699  Catecholamine cardiotonic
- DG01456  Adrenergic receptor agonist
- DG01951  Catecholamine adrenergic receptor agonist
- Metabolizing enzyme substrate
- DG01592  COMT substrate
- DG02917  MAO substrate

Members
- D00095  Epinephrine (USP/INN); Adrenaline (JP18)  <JP/US>
- D00996  Epinephrine hydrochloride (JAN)
- D02149  Epinephrine bitartrate (USP); Adrenaline bitartrate (JAN)  <US>

Comment
- ATC code: A01AD01 B02BC09 C01CA24 R01AA14 R03AA01 S01EA01
